RHEA:32347: tricin synthase

Enzyme classification: EC 2.1.1.175, tricin synthase
Equation: tricetin + 2 S-adenosyl-L-methionine = 3',5'-di-O-methyltricetin + 2 S-adenosyl-L-homocysteine + 2 H(+)
Left side:
- tricetin [tricetin(1-)]: CHEBI:60045; formula C15H9O7, charge -1; SMILES O=c1cc(-c2cc(O)c(O)c(O)c2)oc2cc([O-])cc(O)c12
- 2 x S-adenosyl-L-methionine [S-adenosyl-L-methionine zwitterion]: CHEBI:59789; formula C15H23N6O5S, charge 1; SMILES C[S+](CC[C@H]([NH3+])C(=O)[O-])C[C@H]1O[C@@H](n2cnc3c(N)ncnc32)[C@H](O)[C@@H]1O
Right side:
- 3',5'-di-O-methyltricetin [3',5'-di-O-methyltricetin(1−)]: CHEBI:60016; formula C17H13O7, charge -1; SMILES COc1cc(-c2cc(=O)c3c(O)cc([O-])cc3o2)cc(OC)c1O
- 2 x S-adenosyl-L-homocysteine [S-adenosyl-L-homocysteine zwitterion]: CHEBI:57856; formula C14H20N6O5S, charge 0; SMILES Nc1ncnc2c1ncn2[C@@H]1O[C@H](CSCC[C@H]([NH3+])C(=O)[O-])[C@@H](O)[C@H]1O
- 2 x H(+) [hydron]: CHEBI:15378; formula H, charge 1; SMILES [H+]
Reaction SMILES (left to right): O=C1C=C(C2=CC(O)=C(O)C(O)=C2)OC2=CC([O-])=CC(O)=C12.C[S+](CC[C@H]([NH3+])C(=O)[O-])C[C@H]1O[C@@H](N2C=NC3=C2N=CN=C3N)[C@H](O)[C@@H]1O.C[S+](CC[C@H]([NH3+])C(=O)[O-])C[C@H]1O[C@@H](N2C=NC3=C2N=CN=C3N)[C@H](O)[C@@H]1O>>COC1=CC(C2=CC(=O)C3=C(O)C=C([O-])C=C3O2)=CC(OC)=C1O.NC1=NC=NC2=C1N=CN2[C@@H]1O[C@H](CSCC[C@H]([NH3+])C(=O)[O-])[C@@H](O)[C@H]1O.NC1=NC=NC2=C1N=CN2[C@@H]1O[C@H](CSCC[C@H]([NH3+])C(=O)[O-])[C@@H](O)[C@H]1O.[H+].[H+]
Status: approved, chemically balanced.
Cross-references: MetaCyc RXN-13196; KEGG R09611
Comment: Multi-step reaction: RHEA:27493 and RHEA:27497 Published in: Zhou, J. M., Fukushi, Y., Wollenweber, E., Ibrahim, R.K. (2008). "Characterization of two O-methyltransferase-like genes in barley and maize." Pharm. Biol. 46:26-34.

Enzymes curated in Swiss-Prot (3 proteins, 2 organisms):
- Oryza sativa subsp. japonica (Rice): ROMT-17, Tricin synthase 2 (Q7F8T6; experimental; PMID:17943312); ROMT-15, Tricin synthase 1 (Q9XGP7; experimental; PMID:17943312)
- Zea mays (Maize): COMT, Caffeic acid 3-O-methyltransferase (Q06509; physiological direction left-to-right; experimental)

Literature: PMID:17943312, PMID:16730127
